Kinetic measurements of one enzymatic reaction
Saccharomyces cerevisiae: protein-tyrosine-phosphatase (EC 3.1.3.48), CDC14 (Q00684). Source: Kinetic and Mechanistic Studies of a Cell Cycle Protein Phosphatase Cdc14 (PMID 15128740).
  - forward direction
  - forward direction; rate law Michaelis-Menten; recombinant; pH 7, 30 °C; pKa 4.7, Km(6,8-Difluoro-4-methylumbelliferyl phosphate) 1.05e-05 ± 6e-07 M, kcat/Km(6,8-Difluoro-4-methylumbelliferyl phosphate) 7.71e+05 ± 6.3e+04 M^-1 s^-1, kcat 8.1 ± 0.2 s^-1

Reaction: H2O + 6,8-Difluoro-4-methylumbelliferyl phosphate <-> Phosphate + 6,8-Difluoro-4-methylumbelliferone (SABIO-RK)